Fatty acid metabolism in cancer cells (133)
Notch signaling in cancer: metabolic reprogramming and therapeutic implications. Shuang-Shuang Wang, et al. Front Immunol. 2025;16(NA). PMC12491222, F2

Fatty acid metabolism in cancer cells (133). In cancer cells, fatty acid (FA) metabolism is markedly enhanced, characterized by increased exogenous FA uptake and activated de novo lipogenesis. Acetyl-CoA serves as a pivotal metabolic hub, playing a central role in FA metabolism. Upon binding of Delta/Jagged ligands to Notch receptors, proteolytic cleavage releases the Notch intracellular domain (NICD). NICD translocates into the nucleus and forms a complex with the CSL transcription factor, which activates Hes1 expression, subsequently inhibits Insig protein, and ultimately leads to activation of the SREBP transcription factor. The activated SREBP upregulates the expression of fatty acid synthase (FASN) and promotes acetyl-CoA production. Concurrently, NICD enhances glutaminase (GLS) expression through c-Myc activation, thereby stimulating glutamine metabolism. Furthermore, the Notch signaling pathway indirectly activates fatty acid-binding proteins (FABPs), further driving the progression of fatty acid metabolism

Text mining of the figure suggests these Homo sapiens genes: HES1, FASN, GLS, FAS
